Quercetin (part 10 of 11)
Rattus norvegicus, Comparative Toxicogenomics Database, MeSH D011794

- Quercetin inhibits the reaction [Sodium Nitrite results in increased positive regulation of apoptotic process], in Heart (PMID 28000380)
- Quercetin results in increased positive regulation of apoptotic process, in Cerebral Cortex, Neurons, Cells, Cultured (PMID 19112469)
- Calcium deficiency inhibits the reaction [[p-Methoxy-N-methylphenethylamine co-treated with Quercetin] results in increased positive regulation of basophil degranulation], in Basophils, Cell Line, Tumor (PMID 9590266)
- Pertussis Toxin inhibits the reaction [[p-Methoxy-N-methylphenethylamine co-treated with Quercetin] results in increased positive regulation of basophil degranulation], in Basophils, Cell Line, Tumor (PMID 9590266)
- [p-Methoxy-N-methylphenethylamine co-treated with Quercetin] results in increased positive regulation of basophil degranulation, in Basophils, Cell Line, Tumor (PMID 9590266)
- [[p-Methoxy-N-methylphenethylamine co-treated with Quercetin] results in increased positive regulation of basophil degranulation] which results in increased secretion of Serotonin, in Basophils, Cell Line, Tumor (PMID 9590266)
- [Quercetin co-treated with beta Carotene co-treated with Luteolin] inhibits the reaction [dinitrophenyl-bovine serum albumin results in increased positive regulation of basophil degranulation], in Basophils, Cell Line, Tumor (PMID 31751647)
- Ro 31-7549 inhibits the reaction [[p-Methoxy-N-methylphenethylamine co-treated with Quercetin] results in increased positive regulation of basophil degranulation], in Basophils, Cell Line, Tumor (PMID 9590266)
- [SST protein co-treated with Quercetin] results in increased positive regulation of basophil degranulation, in Basophils, Cell Line, Tumor (PMID 9590266)
- [TAC1 protein modified form co-treated with Quercetin] results in increased positive regulation of basophil degranulation, in Basophils, Cell Line, Tumor (PMID 9590266)
- Tetradecanoylphorbol Acetate promotes the reaction [[p-Methoxy-N-methylphenethylamine co-treated with Quercetin] results in increased positive regulation of basophil degranulation], in Basophils, Cell Line, Tumor (PMID 9590266)
- [VIP protein co-treated with Quercetin] results in increased positive regulation of basophil degranulation, in Basophils, Cell Line, Tumor (PMID 9590266)
- Quercetin results in decreased positive regulation of bicellular tight junction assembly, in Endometrium, Epithelium (PMID 28431985)
- Quercetin results in increased positive regulation of bone mineralization, in Bone Marrow Cells, Mesenchymal Stem Cells, Cells, Cultured (PMID 26053266)
- Quercetin inhibits the reaction [[Xanthine co-treated with XDH protein] results in increased positive regulation of cell death], in Myoblasts, Cardiac, Cell Line (PMID 26374991)
- Quercetin results in increased positive regulation of cell death, in Neuroglia, Cell Line, Tumor (PMID 23628706)
- 2-(2-amino-3-methoxyphenyl)-4H-1-benzopyran-4-one inhibits the reaction [Quercetin results in increased positive regulation of cell population proliferation], in Bone Marrow Cells, Mesenchymal Stem Cells, Cells, Cultured (PMID 26053266)
- 4-(4-fluorophenyl)-2-(4-hydroxyphenyl)-5-(4-pyridyl)imidazole inhibits the reaction [Quercetin results in increased positive regulation of cell population proliferation], in Bone Marrow Cells, Mesenchymal Stem Cells, Cells, Cultured (PMID 26053266)
- Quercetin results in decreased positive regulation of cell population proliferation, in Neuroglia, Cell Line, Tumor (PMID 23628706)
- Quercetin results in increased positive regulation of cell population proliferation, in Bone Marrow Cells, Mesenchymal Stem Cells, Cells, Cultured (PMID 26053266)
- Quercetin results in decreased positive regulation of cellular response to X-ray, in Liver (PMID 25339115)
- Quercetin results in decreased positive regulation of collagen biosynthetic process, in Esophagus, Mucous Membrane (PMID 18547560)
- Quercetin inhibits the reaction [Glyphosate results in increased positive regulation of DNA catabolic process], in Liver (PMID 30821249)
- Quercetin results in increased positive regulation of estradiol secretion, in Serum (PMID 28431985)
- ID2 protein inhibits the reaction [Quercetin inhibits the reaction [erastin results in increased positive regulation of ferroptosis]], in Oligodendrocyte Precursor Cells (PMID 37230155)
- Quercetin inhibits the reaction [erastin results in increased positive regulation of ferroptosis], in Oligodendrocyte Precursor Cells (PMID 37230155)
- TF protein inhibits the reaction [Quercetin inhibits the reaction [erastin results in increased positive regulation of ferroptosis]], in Oligodendrocyte Precursor Cells (PMID 37230155)
- Quercetin results in decreased positive regulation of gastric acid secretion, in Stomach (PMID 18547560)
- Quercetin inhibits the reaction [Isoproterenol results in decreased positive regulation of glutathione peroxidase activity], in Heart (PMID 25537132)
- Quercetin results in decreased positive regulation of glutathione peroxidase activity, in Erythrocytes (PMID 10647909)
- Quercetin results in decreased positive regulation of glutathione peroxidase activity, in Liver (PMID 12242689)
- Quercetin inhibits the reaction [Isoproterenol results in increased positive regulation of heart rate], in Heart (PMID 25537132)
- Quercetin results in decreased positive regulation of hepatic stellate cell activation, in Hepatic Stellate Cells, Cells, Cultured (PMID 27601294)
- Quercetin inhibits the reaction [Ethanol results in increased positive regulation of histone H3-K9 acetylation], in Hepatocytes, Cells, Cultured (PMID 20705415)
- Quercetin inhibits the reaction [Glyphosate results in increased positive regulation of hydrogen peroxide biosynthetic process], in Liver (PMID 30821249)
- Quercetin inhibits the reaction [Ceruletide results in increased positive regulation of inflammatory response], in Pancreas (PMID 26873426)
- Quercetin inhibits the reaction [Cyclophosphamide results in increased positive regulation of inflammatory response], in Brain (PMID 37419146)
- Quercetin inhibits the reaction [Dietary Fats promotes the reaction [Ceruletide results in increased positive regulation of inflammatory response]], in Pancreas (PMID 26873426)
- Quercetin inhibits the reaction [Fructose results in decreased positive regulation of insulin receptor signaling pathway], in Hypothalamus (PMID 24491314)
- [migalastat results in decreased positive regulation of intestinal absorption] which results in decreased uptake of Quercetin, in Jejunum (PMID 12663055)
- chelerythrine inhibits the reaction [Quercetin inhibits the reaction [[Blood Glucose deficiency co-treated with Oxygen deficiency] results in increased positive regulation of leukocyte adhesion to vascular endothelial cell]], in Pia Mater, Microvessels (PMID 22557973)
- Quercetin inhibits the reaction [[Blood Glucose deficiency co-treated with Oxygen deficiency] results in increased positive regulation of leukocyte adhesion to vascular endothelial cell], in Pia Mater, Microvessels (PMID 22557973)
- tyrphostin 47 inhibits the reaction [Quercetin inhibits the reaction [[Blood Glucose deficiency co-treated with Oxygen deficiency] results in increased positive regulation of leukocyte adhesion to vascular endothelial cell]], in Pia Mater, Microvessels (PMID 22557973)
- Quercetin inhibits the reaction [Levetiracetam results in increased positive regulation of lipid catabolic process], in Testis (PMID 37098359)
- Quercetin inhibits the reaction [Doxorubicin results in decreased positive regulation of mitochondrial membrane potential], in Myoblasts, Cardiac, Cell Line (PMID 24902966)
- Quercetin inhibits the reaction [Levetiracetam results in increased positive regulation of necrotic cell death], in Testis, Spermatozoa, Seminiferous Tubules (PMID 37098359)
- Quercetin results in increased positive regulation of necrotic cell death, in Cerebral Cortex, Neurons, Cells, Cultured (PMID 19112469)
- [Quercetin results in increased response to radiation] which results in increased positive regulation of necrotic cell death, in Mammary Glands, Animal, Cell Line, Tumor (PMID 27041924)
- Quercetin inhibits the reaction [aluminum lactate results in increased positive regulation of neuron apoptotic process], in Hippocampus, Neurons (PMID 26944603)
- Quercetin results in decreased positive regulation of neutrophil extravasation, in Lung (PMID 27525872)
- Quercetin inhibits the reaction [[Diethylnitrosamine co-treated with 2-Acetylaminofluorene] results in increased positive regulation of NF-kappaB transcription factor activity], in Liver (PMID 18404532)
- Quercetin inhibits the reaction [Lipopolysaccharides results in increased positive regulation of NF-kappaB transcription factor activity], in Astrocytes, Cell Line (PMID 27166148)
- Quercetin inhibits the reaction [Streptozocin results in increased positive regulation of NF-kappaB transcription factor activity], in Liver (PMID 16177186)
- Quercetin inhibits the reaction [Ceruletide results in increased positive regulation of NIK/NF-kappaB signaling], in Pancreas (PMID 26873426)
- Quercetin inhibits the reaction [[Ceruletide results in increased positive regulation of NIK/NF-kappaB signaling] which affects the localization of RELA protein], in Pancreas (PMID 26873426)
- Quercetin inhibits the reaction [Dietary Fats promotes the reaction [Ceruletide results in increased positive regulation of NIK/NF-kappaB signaling]], in Pancreas (PMID 26873426)
- Quercetin inhibits the reaction [Dietary Fats promotes the reaction [[Ceruletide results in increased positive regulation of NIK/NF-kappaB signaling] which affects the localization of RELA protein]], in Pancreas (PMID 26873426)
- Quercetin inhibits the reaction [[Diethylnitrosamine co-treated with 2-Acetylaminofluorene] results in increased positive regulation of NIK/NF-kappaB signaling], in Liver (PMID 18404532)
- Quercetin inhibits the reaction [[[Diethylnitrosamine co-treated with 2-Acetylaminofluorene] results in increased positive regulation of NIK/NF-kappaB signaling] which affects the localization of RELA protein], in Liver (PMID 18404532)
- Quercetin inhibits the reaction [[Sincalide co-treated with Palmitic Acid] results in increased positive regulation of NIK/NF-kappaB signaling], in Pancreas, Exocrine, Acinar Cells, Cells, Cultured (PMID 26873426)
- Quercetin inhibits the reaction [[[Sincalide co-treated with Palmitic Acid] results in increased positive regulation of NIK/NF-kappaB signaling] which results in increased localization of RELA protein], in Pancreas, Exocrine, Acinar Cells, Cells, Cultured (PMID 26873426)
- Quercetin inhibits the reaction [[Cyclophosphamide results in increased positive regulation of nitric oxide biosynthetic process] which results in increased abundance of Nitric Oxide], in Brain (PMID 37419146)
- Quercetin inhibits the reaction [Doxorubicin results in increased positive regulation of nitric oxide biosynthetic process], in Kidney (PMID 25411067, 29474904)
- Quercetin inhibits the reaction [Ethanol results in decreased positive regulation of nitric oxide biosynthetic process], in Gastric Mucosa (PMID 18506933)
- Quercetin inhibits the reaction [[Ethanol results in decreased positive regulation of nitric oxide biosynthetic process] which results in decreased abundance of Nitrogen Oxides], in Gastric Mucosa (PMID 18506933)
- Quercetin inhibits the reaction [Lipopolysaccharides results in increased positive regulation of nitric oxide biosynthetic process], in Brain (PMID 11401418)
- Quercetin inhibits the reaction [[Oxygen deficiency co-treated with Glucose deficiency] results in increased positive regulation of nitric oxide biosynthetic process], in Penis (PMID 23758074)
- Quercetin results in decreased positive regulation of nitric oxide biosynthetic process, in Serum (PMID 18551111)
- [Quercetin results in decreased positive regulation of nitric oxide biosynthetic process] which results in decreased abundance of Nitrogen Oxides, in Serum (PMID 18551111)
- Quercetin results in increased positive regulation of nitric oxide biosynthetic process, in Kidney (PMID 25411067)
- 2-(2-amino-3-methoxyphenyl)-4H-1-benzopyran-4-one inhibits the reaction [Quercetin results in increased positive regulation of osteoblast differentiation], in Bone Marrow Cells, Mesenchymal Stem Cells, Cells, Cultured (PMID 26053266)
- 4-(4-fluorophenyl)-2-(4-hydroxyphenyl)-5-(4-pyridyl)imidazole inhibits the reaction [Quercetin results in increased positive regulation of osteoblast differentiation], in Bone Marrow Cells, Mesenchymal Stem Cells, Cells, Cultured (PMID 26053266)
- Quercetin results in increased positive regulation of osteoblast differentiation, in Bone Marrow Cells, Mesenchymal Stem Cells, Cells, Cultured (PMID 26053266)
- Quercetin inhibits the reaction [Cyclophosphamide results in increased positive regulation of oxidative stress-induced neuron death], in Brain (PMID 37419146)
- 4-(4-fluorophenyl)-2-(4-hydroxyphenyl)-5-(4-pyridyl)imidazole inhibits the reaction [Quercetin results in increased positive regulation of p38MAPK cascade], in Bone Marrow Cells, Mesenchymal Stem Cells, Cells, Cultured (PMID 26053266)
- Quercetin results in increased positive regulation of p38MAPK cascade, in Bone Marrow Cells, Mesenchymal Stem Cells, Cells, Cultured (PMID 26053266)
- Quercetin results in decreased positive regulation of progesterone secretion, in Serum (PMID 28431985)
- Quercetin inhibits the reaction [Sodium Nitrite results in increased positive regulation of protein kinase B signaling], in Liver (PMID 28000380)
- Quercetin inhibits the reaction [Sodium Nitrite results in increased positive regulation of protein kinase B signaling], in Lung (PMID 28000380)
- Quercetin inhibits the reaction [Sodium Nitrite results in increased positive regulation of protein kinase B signaling], in Kidney (PMID 28000380)
- Quercetin inhibits the reaction [Sodium Nitrite results in increased positive regulation of protein kinase B signaling], in Heart (PMID 28000380)
- Quercetin inhibits the reaction [Fructose promotes the reaction [Adenosine Monophosphate results in increased positive regulation of protein serine/threonine kinase activity]], in Hypothalamus (PMID 24491314)
- BMI1 protein promotes the reaction [Quercetin inhibits the reaction [Doxorubicin results in increased positive regulation of reactive oxygen species biosynthetic process]], in Myoblasts, Cardiac, Cell Line (PMID 24902966)
- ID2 protein inhibits the reaction [Quercetin inhibits the reaction [erastin results in increased positive regulation of reactive oxygen species biosynthetic process]], in Oligodendrocyte Precursor Cells (PMID 37230155)
- Quercetin inhibits the reaction [aluminum lactate results in increased positive regulation of reactive oxygen species biosynthetic process], in Hippocampus, Mitochondria (PMID 26944603)
- Quercetin inhibits the reaction [Cyclophosphamide results in increased positive regulation of reactive oxygen species biosynthetic process], in Brain (PMID 37419146)
- Quercetin inhibits the reaction [Doxorubicin results in increased positive regulation of reactive oxygen species biosynthetic process], in Myoblasts, Cardiac, Cell Line (PMID 24902966)
- Quercetin inhibits the reaction [erastin results in increased positive regulation of reactive oxygen species biosynthetic process], in Oligodendrocyte Precursor Cells (PMID 37230155)
- Quercetin inhibits the reaction [Ethanol results in increased positive regulation of reactive oxygen species biosynthetic process], in Hepatocytes, Cells, Cultured (PMID 20705415)
- Quercetin inhibits the reaction [Glucose results in increased positive regulation of reactive oxygen species biosynthetic process], in Ganglia, Spinal, Neurons, Cells, Cultured (PMID 23770986)
- Quercetin inhibits the reaction [Glucose results in increased positive regulation of reactive oxygen species biosynthetic process], in Hepatocytes, Cell Line (PMID 23647015)
- Quercetin inhibits the reaction [[Xanthine co-treated with XDH protein] results in increased positive regulation of reactive oxygen species biosynthetic process], in Myoblasts, Cardiac, Cell Line (PMID 26374991)
- Quercetin results in decreased positive regulation of reactive oxygen species biosynthetic process, in Hepatocytes, Cells, Cultured (PMID 20705415)
- TF protein inhibits the reaction [Quercetin inhibits the reaction [erastin results in increased positive regulation of reactive oxygen species biosynthetic process]], in Oligodendrocyte Precursor Cells (PMID 37230155)
- Quercetin inhibits the reaction [aluminum lactate results in increased positive regulation of release of cytochrome c from mitochondria], in Hippocampus (PMID 26944603)
- [p-Methoxy-N-methylphenethylamine co-treated with Quercetin] results in increased positive regulation of release of sequestered calcium ion into cytosol, in Basophils, Cell Line, Tumor (PMID 9590266)
- Quercetin inhibits the reaction [Cadmium Chloride results in increased positive regulation of response to endoplasmic reticulum stress], in Kidney (PMID 38071864)
- Quercetin inhibits the reaction [Streptozocin results in increased positive regulation of sequestering of triglyceride], in Liver (PMID 23647015)
- Quercetin inhibits the reaction [[Oxygen deficiency co-treated with Glucose deficiency] results in increased positive regulation of superoxide anion generation], in Penis (PMID 23758074)
- Quercetin inhibits the reaction [Streptozocin results in increased positive regulation of superoxide anion generation], in Liver (PMID 23647015)
- Quercetin results in decreased positive regulation of superoxide anion generation, in Cardiovascular System (PMID 16331104)
- [Quercetin co-treated with coenzyme Q10] results in decreased positive regulation of superoxide dismutase activity, in Heart (PMID 12242689)
- Quercetin inhibits the reaction [estradiol 3-benzoate results in decreased positive regulation of superoxide dismutase activity], in Testis (PMID 24316378)
- Quercetin inhibits the reaction [Isoproterenol results in decreased positive regulation of superoxide dismutase activity], in Heart (PMID 25537132, 27527349)
- Quercetin inhibits the reaction [[Oxygen deficiency co-treated with Glucose deficiency] results in decreased positive regulation of superoxide dismutase activity], in Penis (PMID 23758074)
- Quercetin inhibits the reaction [sodium arsenite results in decreased positive regulation of superoxide dismutase activity], in Testis (PMID 25539033)
- Quercetin inhibits the reaction [Streptozocin results in increased positive regulation of superoxide dismutase activity], in Liver (PMID 16177186)
- Quercetin results in decreased positive regulation of superoxide dismutase activity, in Heart (PMID 12242689)
- Quercetin results in increased positive regulation of superoxide dismutase activity, in Esophagus (PMID 18547560)
- Quercetin results in decreased positive regulation of systemic arterial blood pressure, in Cardiovascular System (PMID 18551111)
- Quercetin inhibits the reaction [estradiol 3-benzoate results in decreased positive regulation of testosterone secretion], in Serum (PMID 24316378)
- Quercetin inhibits the reaction [Fenitrothion results in decreased positive regulation of testosterone secretion], in Serum (PMID 26264430)
- chelerythrine inhibits the reaction [Quercetin inhibits the reaction [[Blood Glucose deficiency co-treated with Oxygen deficiency] results in increased positive regulation of vascular permeability]], in Pia Mater, Microvessels (PMID 22557973)
- Glyburide inhibits the reaction [Quercetin inhibits the reaction [[Blood Glucose deficiency co-treated with Oxygen deficiency] results in increased positive regulation of vascular permeability]], in Pia Mater, Microvessels (PMID 22557973)
- Quercetin inhibits the reaction [[Blood Glucose deficiency co-treated with Oxygen deficiency] results in increased positive regulation of vascular permeability], in Pia Mater, Microvessels (PMID 22557973)
- tyrphostin 47 inhibits the reaction [Quercetin inhibits the reaction [[Blood Glucose deficiency co-treated with Oxygen deficiency] results in increased positive regulation of vascular permeability]], in Pia Mater, Microvessels (PMID 22557973)
- chelerythrine inhibits the reaction [Quercetin inhibits the reaction [[Blood Glucose deficiency co-treated with Oxygen deficiency] results in increased positive regulation of vasoconstriction]], in Pia Mater, Microvessels (PMID 22557973)
- Glyburide inhibits the reaction [Quercetin inhibits the reaction [[Blood Glucose deficiency co-treated with Oxygen deficiency] results in increased positive regulation of vasoconstriction]], in Pia Mater, Microvessels (PMID 22557973)
- Quercetin inhibits the reaction [AGT protein modified form results in increased positive regulation of vasoconstriction], in Aorta, Thoracic (PMID 22488414)
- Quercetin inhibits the reaction [[Blood Glucose deficiency co-treated with Oxygen deficiency] results in increased positive regulation of vasoconstriction], in Pia Mater, Microvessels (PMID 22557973)
- Quercetin inhibits the reaction [[Oxygen deficiency co-treated with Glucose deficiency] inhibits the reaction [Phenylephrine results in increased positive regulation of vasoconstriction]], in Penis (PMID 23758074)
- Quercetin inhibits the reaction [Phenylephrine results in increased positive regulation of vasoconstriction], in Aorta, Thoracic (PMID 22488414)
- tyrphostin 47 inhibits the reaction [Quercetin inhibits the reaction [[Blood Glucose deficiency co-treated with Oxygen deficiency] results in increased positive regulation of vasoconstriction]], in Pia Mater, Microvessels (PMID 22557973)
- Quercetin inhibits the reaction [[Doxorubicin affects progesterone metabolic process] which results in decreased abundance of Progesterone], in Serum (PMID 32810592)
- Quercetin analog results in increased programmed cell death, in Neuroglia, Cell Line, Tumor (PMID 22275840)
- Quercetin inhibits the reaction [Fructose results in increased prostaglandin biosynthetic process], in Kidney (PMID 19605544)
- Quercetin inhibits the reaction [EDN1 protein results in increased protein kinase C activity], in Aorta (PMID 18436224)
- Quercetin inhibits the reaction [aluminum lactate results in decreased protein localization to mitochondrion], in Hippocampus (PMID 26944603)
- Quercetin inhibits the reaction [[aluminum lactate results in decreased protein localization to mitochondrion] which affects the localization of BCL2 protein], in Hippocampus (PMID 26944603)
- Quercetin inhibits the reaction [Chlorodiphenyl (54% Chlorine) results in increased protein oxidation], in Cerebral Cortex (PMID 21472459)
- Quercetin inhibits the reaction [Chlorpyrifos results in increased protein oxidation], in Serum (PMID 30990955)
- Quercetin inhibits the reaction [Chlorpyrifos results in increased protein oxidation], in Brain, Cerebrum (PMID 30990955)
- Quercetin inhibits the reaction [cholecystokinin 8 results in increased protein oxidation], in Pancreas, Acinar Cells, Cells, Cultured (PMID 24593786)
- Quercetin inhibits the reaction [Cisplatin results in increased protein oxidation], in Kidney (PMID 25737657)
- Quercetin inhibits the reaction [Ethanol results in increased protein oxidation], in Stomach (PMID 18506933)
- Quercetin inhibits the reaction [Fenitrothion results in increased protein oxidation], in Fetus, Liver (PMID 33439051)
- Quercetin inhibits the reaction [Galactose results in increased protein oxidation], in Liver (PMID 17211565)
- Quercetin inhibits the reaction [Galactose results in increased protein oxidation], in Brain (PMID 17211565)
- Quercetin inhibits the reaction [Glyphosate results in increased protein oxidation], in Liver (PMID 30821249)
- [Quercetin co-treated with kaempferol co-treated with Resveratrol] results in decreased proton-transporting ATPase activity, rotational mechanism, in Brain, Mitochondria (PMID 10882397)
- Quercetin results in decreased proton-transporting ATPase activity, rotational mechanism, in Brain, Mitochondria (PMID 10882397)
- Quercetin results in decreased P-type calcium transporter activity, in Synaptosomes (PMID 9826030)
- Quercetin inhibits the reaction [Glucose results in increased reactive nitrogen species metabolic process], in PC12 Cells (PMID 22524206)
- Quercetin inhibits the reaction [Isoproterenol results in increased reactive nitrogen species metabolic process], in Heart (PMID 27527349)
- Quercetin inhibits the reaction [[Isoproterenol results in increased reactive nitrogen species metabolic process] which results in increased abundance of Nitrites], in Heart (PMID 27527349)
- [Atorvastatin co-treated with Quercetin] results in decreased reactive oxygen species biosynthetic process, in Heart, Heart Ventricles, Myocardium (PMID 21775390)
- [Quercetin co-treated with Polylactic Acid-Polyglycolic Acid Copolymer] inhibits the reaction [Ethanol results in increased reactive oxygen species biosynthetic process], in Stomach, Mitochondria (PMID 22257724)
- [Quercetin co-treated with Tretinoin] results in increased reactive oxygen species biosynthetic process, in Myoblasts, Cardiac, Cell Line (PMID 25203460)
- Quercetin inhibits the reaction [aluminum lactate results in increased reactive oxygen species biosynthetic process], in Hippocampus (PMID 26493151)
- Quercetin inhibits the reaction [aluminum lactate results in increased reactive oxygen species biosynthetic process], in Corpus Striatum (PMID 26493151)
- Quercetin inhibits the reaction [Atorvastatin results in increased reactive oxygen species biosynthetic process], in Muscle, Skeletal (PMID 21775390)
- Quercetin inhibits the reaction [Cadmium Chloride results in increased reactive oxygen species biosynthetic process], in Frontal Lobe, Mitochondria (PMID 27389774)
- Quercetin inhibits the reaction [Cadmium Chloride results in increased reactive oxygen species biosynthetic process], in Hippocampus, Mitochondria (PMID 27389774)
- Quercetin inhibits the reaction [Doxorubicin results in increased reactive oxygen species biosynthetic process], in Myocytes, Cardiac (PMID 30636491)
- Quercetin inhibits the reaction [Ethanol results in increased reactive oxygen species biosynthetic process], in Hepatocytes, Cells, Cultured (PMID 23265624)
- Quercetin inhibits the reaction [Hydrogen Peroxide results in increased reactive oxygen species biosynthetic process], in Brain, Cell Line, Tumor (PMID 16647178)
- Quercetin inhibits the reaction [Hydrogen Peroxide results in increased reactive oxygen species biosynthetic process], in Myoblasts, Cardiac, Cell Line (PMID 14505808, 17045724)
- Quercetin inhibits the reaction [Hydrogen Peroxide results in increased reactive oxygen species biosynthetic process], in Heart, Cell Line (PMID 27525270)
- Quercetin inhibits the reaction [lead acetate results in increased reactive oxygen species biosynthetic process], in Kidney (PMID 22728154)
- Quercetin inhibits the reaction [lead acetate results in increased reactive oxygen species biosynthetic process], in Kidney Cortex, Mesangial Cells, Cells, Cultured (PMID 22728154)
- Quercetin inhibits the reaction [Lipopolysaccharides results in increased reactive oxygen species biosynthetic process], in Myoblasts, Cardiac, Cell Line (PMID 22685622)
- Quercetin inhibits the reaction [[[XDH protein co-treated with Hypoxanthine] results in increased reactive oxygen species biosynthetic process] which affects regulation of membrane permeability], in Pancreas, Acinar Cells, Cells, Cultured (PMID 24593786)
- Quercetin inhibits the reaction [zinc chloride results in increased reactive oxygen species biosynthetic process], in Myoblasts, Cardiac, Cell Line (PMID 14505808)
